Organism: Homo sapiens

Ligands in cell-cell communication lists:
- TCTN1 (Tectonic-1): listed by Cellinker (via LIANA)

Receptor: B9D1
Protein name: B9 domain-containing protein 1